Pseudomonas aeruginosa PA14 (BioModels MODEL2205090001): Taurine and hypotaurine metabolism
Organism: Pseudomonas aeruginosa UCBPP-PA14
4 reactions and 5 genes.
The model assigns no subsystems; reactions are grouped by the KEGG pathway of their KEGG reaction, so a group may be only a fragment of its pathway.

1. Acetate kinase, EC 2.7.2.15, 2.7.2.1
   Acetate + ATP <-> Acetyl phosphate + ADP  (cytosol)
   Genes: PA14_53470

2. Phosphotransacetylase, EC 2.3.1.8
   Acetyl-CoA + Phosphate <-> Acetyl phosphate + Coenzyme A  (cytosol)
   Genes: PA14_53480

3. Glutamate dehydrogenase  NAD, EC 1.4.1.4, 1.4.1.2, 1.4.1.3
   L-Glutamate + H2O + Nicotinamide adenine dinucleotide -> 2-Oxoglutarate + H+ + Nicotinamide adenine dinucleotide - reduced + Ammonium  (cytosol)
   Genes: PA14_24445

4. Taurine dioxygenase, EC 1.14.11.17
   2-Oxoglutarate + O2 + Taurine -> Aminoacetaldehyde + CO2 + H+ + Sulfite + Succinate  (cytosol)
   Genes: PA14_12970 or PA14_34750